NCBP1-NCBP3 complex
Homo sapiens, CORUM

The RNA cap structure is bound by the highly conserved nuclear cap-binding complex (CBC), a central factor, known to orchestrate most downstream RNA biogenesis processes such as pre-mRNA splicing, 3'-end processing, nonsense-mediated decay, nuclear–cytoplasmic transport and recruitment of translation factors in the cytoplasm.

Synonyms: Cap-binding complex
Functions: RNA cap binding; mRNA transport; defense response to virus
Cell line: HeLa cells
Purification: anti tag coimmunoprecipitation
Reference: PMID 26382858

Subunits (2):
- NCBP1 (nuclear cap binding protein subunit 1): Nuclear cap-binding protein subunit 1
- NCBP3 (nuclear cap binding subunit 3): Nuclear cap-binding protein subunit 3
